APOA1 (apolipoprotein A-I)
Signalling relations curated in SPIKE. Organism: Homo sapiens.

Upstream: HNF4A regulates (effect not stated) APOA1 by transcription regulation [Chan 1993, PMID 8464705] [Tzameli 1996, PMID 8626539]
Upstream: FOXA2 regulates (effect not stated) APOA1 by transcription regulation [Harnish 1994, PMID 7961760]
Upstream: RARA regulates (effect not stated) APOA1 by transcription regulation [Balmer 2005, PMID 16081280]
Interacts with: LCAT (IP) [PMID 16189514]; CETP (IP) [PMID 16189514]; HP [PMID 19758344]; CFHR1 (IP) [PMID 16189514]; SCARB1 (IP) [PMID 16189514]; APOL1 (IP) [PMID 16189514]; ATP5F1B (IP) [PMID 16189514]; APP (Y2H) [PMID 17145710]; TNFRSF10C (IP) [PMID 16169070]; TOMM20 (IP) [PMID 16169070]; PCMT1 (IP) [PMID 16169070]; MAP7D1 (Y2H) [PMID 17145710]